Saccharomyces cerevisiae S288C: enzymatic reactions outside pathways, EC 6.1

Source: YeastCyc

Reactions:
- a tRNAsec + L-serine + ATP => an L-seryl-[tRNAsec] + diphosphate + AMP (EC 6.1.1.11; RXN0-2161)
   enzyme: serine—tRNA ligase, encoded by DIA4 (YHR011W), SES1 (YDR023W)
